MetaCyc pathway: proline betaine degradation

5 reactions in ModelSEED biochemistry, ordered through shared intermediates.

1. rxn20729 | R501-RXN.c | H+ + Stachydrine + Demethylated-methyl-acceptors <=> monomethyl proline + Methylated-methyl-acceptors
2. rxn20731 | N-methylproline demethylase | H+ + monomethyl proline + Demethylated-methyl-acceptors <=> L-Proline + Methylated-methyl-acceptors
3. rxn40581 | unnamed reaction | Stachydrine <=> (2R)-1,1-dimethylpyrrolidin-1-ium-2-carboxylate
4. rxn42406 | unnamed reaction | O2 + H+ + Stachydrine + NADH-P-OR-NOP <=> H2O + Formaldehyde + monomethyl proline + NAD-P-OR-NOP
5. rxn44039 | unnamed reaction | H2O + O2 + monomethyl proline => H2O2 + Formaldehyde + L-Proline | EC 1.5.3.-

Classes: Amine and Polyamine Degradation; Degradation/Utilization/Assimilation